Type: protein
Organism: Homo sapiens

Curated causal relations that act on it:
- JAK1 (Tyrosine-protein kinase JAK1) up-regulates the activity of [this protein] by phosphorylation at Tyr95 (LFLKHVEyEVSSQRF), Tyr126 (MLLHKFPyRMVPALP).
  Evidence (PMID 29180417; Homo sapiens, HEK-293 cell): IFNγ induced JAK1-mediated phosphorylation of [this protein] at Tyr95 and Tyr126, which promoted the recruitment of IKKβ to the JAK1 complex.

Regulated entity: SNX8
Identifier: Q9Y5X2
Protein name: Sorting nexin-8